Organism: Homo sapiens
Source: Almen2009, functional category of intercellular communication
Parent category: adhesion

Members (3):
1. MPZL1, MPZL2, MPZL3

Category: mpz